Pathway analysis
How dietary arachidonic- and docosahexaenoic- acid rich oils differentially affect the murine hepatic transcriptome. Alvin Berger, et al. Lipids Health Dis. 2006;5:10-10. PMC1479345, F7

Pathway analysis. Figures 3-7 represent signaling pathways for 58 focus genes selected from Table 3 by Ingenuity Systems software (Redwood City, CA. The following signaling cascades are shown: JUN, TNF, and CDKN2A signaling cascade affecting: DNA replication; recombination and repair; immune response; and cell cycle (Fig. 3); TGFB1 signaling cascade affecting: cell morphology; cancer; and tumor morphology (Fig. 4); CTNB1 signaling cascade affecting: cell signaling; gene expression; and cell cycle (Fig. 5); INS1/hRAS signaling cascade affecting: carbohydrate metabolism; endocrine disorders; and metabolic disease (Fig. 6); and MYC signaling cascade affecting: viral function; gene expression; and cell Cycle (Fig. 7). Differentiating groups (per Table 3) are overlaid onto the signaling diagrams, and abbreviated: FU, fungal; FI, fish oil; CO, combination diet. When CO was the differentiating group, absolute differences between FU and FI are indicated. Intracellular location of focus genes (subscripts) are annotated: C, cytoplasm; E, extracellular; N, nucleus; P, plasma membrane; U, unknown. Major canonical functional/signaling categories associated with genes in the figures identified by the software, are shown in yellow boxes.

Automatic matches of the figure's words to Homo sapiens gene names (unchecked): LAMP2, DBI, MYC, POLR2A, TCEA2
